Terpenoid backbone biosynthesis (KEGG pathway; reactions matched in BKMS-react)

1. 2-C-Methyl-D-erythritol 4-phosphate + NADP+ <=> 1-Deoxy-D-xylulose 5-phosphate + NADPH + H+
   enzyme: 1-deoxy-D-xylulose-5-phosphate reductoisomerase (EC 1.1.1.267) [Escherichia coli K-12 dxr; Arabidopsis thaliana DXR; Bacillus subtilis subsp. subtilis str. 168 dxr]
   note: natural substrates
   ids: KEGG R05688; MetaCyc DXPREDISOM-RXN; SABIO-RK 5284; BRENDA BR29286
2. CTP + 2-C-methyl-D-erythritol 4-phosphate = diphosphate + 4-(cytidine 5'-diphospho)-2-C-methyl-D-erythritol
   enzyme: 2-C-methyl-D-erythritol 4-phosphate cytidylyltransferase (EC 2.7.7.60) [Escherichia coli K-12 ispD; Arabidopsis thaliana ISPD; Bacillus subtilis subsp. subtilis str. 168 ispD]
   note: natural substrates
   ids: KEGG R05633; MetaCyc 2.7.7.60-RXN; SABIO-RK 5231; BRENDA BR36947
3. (R)-mevalonate + CoA + 2 NADP+ = (S)-3-hydroxy-3-methylglutaryl-CoA + 2 NADPH + 2 H+
   enzyme: hydroxymethylglutaryl-CoA reductase (NADPH) (EC 1.1.1.34) [Homo sapiens HMGCR; Mus musculus Hmgcr; Saccharomyces cerevisiae S288C HMG1, HMG2; Arabidopsis thaliana HMG1, HMG2]; hydroxymethylglutaryl-CoA reductase (EC 1.1.1.88); hydroxymethylglutaryl-CoA reductase [NAD(P)H] (EC 1.1.1.B38)
   note: natural substrates
   ids: KEGG R02082; MetaCyc 1.1.1.34-RXN; SABIO-RK 2092; BRENDA BR29297,BR50597,BS188050,BS451044
4. (R)-mevalonate + CoA + 2 NAD+ = 3-hydroxy-3-methylglutaryl-CoA + 2 NADH + 2 H+
   enzyme: hydroxymethylglutaryl-CoA reductase (NADPH) (EC 1.1.1.34) [Homo sapiens HMGCR; Mus musculus Hmgcr; Saccharomyces cerevisiae S288C HMG1, HMG2; Arabidopsis thaliana HMG1, HMG2]; hydroxymethylglutaryl-CoA reductase (EC 1.1.1.88); hydroxymethylglutaryl-CoA reductase [NAD(P)H] (EC 1.1.1.B38)
   note: natural substrates
   ids: KEGG R02081; MetaCyc HYDROXYMETHYLGLUTARYL-COA-REDUCTASE-RXN; SABIO-RK 6923; BRENDA BR29347,BR50597_WOP,BS188686
5. ATP + (R)-mevalonate = ADP + (R)-5-phosphomevalonate
   enzyme: mevalonate kinase (EC 2.7.1.36) [Homo sapiens MVK; Mus musculus Mvk; Saccharomyces cerevisiae S288C ERG12; Arabidopsis thaliana At5g27450]
   note: natural substrates
   ids: KEGG R02245; MetaCyc MEVALONATE-KINASE-RXN; SABIO-RK 2215; BRENDA BR47775
6. pyruvate + D-glyceraldehyde 3-phosphate = 1-deoxy-D-xylulose 5-phosphate + CO2
   enzyme: 1-deoxy-D-xylulose-5-phosphate synthase (EC 2.2.1.7) [Escherichia coli K-12 dxs; Arabidopsis thaliana DXS; Bacillus subtilis subsp. subtilis str. 168 dxs]
   note: natural substrates
   ids: KEGG R05636; MetaCyc DXS-RXN; SABIO-RK 5234; BRENDA BR37092,BS260856
7. 2 acetyl-CoA = CoA + acetoacetyl-CoA
   enzyme: acetyl-CoA C-myristoyltransferase (EC 2.3.1.155) [Homo sapiens SCP2, ACAA1; Mus musculus Scp2, Acaa1a, Acaa1b]; acetyl-CoA C-acyltransferase (EC 2.3.1.16) [Homo sapiens HADHB, SCP2, ACAA1, ACAA2; Mus musculus Hadhb, Scp2, Acaa1a, Acaa1b, Acaa2; Saccharomyces cerevisiae S288C POT1; Escherichia coli K-12 fadA, fadI; Arabidopsis thaliana KAT1, PED1, KAT5; Bacillus subtilis subsp. subtilis str. 168 fadA]; [acyl-carrier-protein] S-acetyltransferase (EC 2.3.1.38) [Homo sapiens FASN; Mus musculus Fasn; Saccharomyces cerevisiae S288C FAS1]; acetyl-CoA C-acetyltransferase (EC 2.3.1.9) [Homo sapiens ACAT2, ACAA1, ACAT1, ACAA2; Mus musculus Acat2, Acaa1a, Acaa1b, Acat1, Acaa2; Saccharomyces cerevisiae S288C ERG10; Escherichia coli K-12 atoB, yqeF; Arabidopsis thaliana ACCT1, ACCT2; Bacillus subtilis subsp. subtilis str. 168 mmgA]; hydroxymethylglutaryl-CoA reductase (NADPH) (EC 1.1.1.34) [Homo sapiens HMGCR; Mus musculus Hmgcr; Saccharomyces cerevisiae S288C HMG1, HMG2; Arabidopsis thaliana HMG1, HMG2]
   note: natural substrates
   ids: KEGG R00238; MetaCyc ACETYL-COA-ACETYLTRANSFER-RXN; SABIO-RK 531; BRENDA BR44092
8. acetyl-CoA + H2O + acetoacetyl-CoA = (S)-3-hydroxy-3-methylglutaryl-CoA + CoA
   enzyme: hydroxymethylglutaryl-CoA synthase (EC 2.3.3.10) [Homo sapiens HMGCS1, HMGCS2; Mus musculus Hmgcs1, Hmgcs2; Saccharomyces cerevisiae S288C ERG13; Arabidopsis thaliana HMGS]
   note: possibly two-step reaction (acetoacetyl-CoA-lyase, thioester-hydrolysing); natural substrates
   ids: KEGG R01978; MetaCyc HYDROXYMETHYLGLUTARYL-COA-SYNTHASE-RXN; SABIO-RK 2021; BRENDA BR44119
9. isopentenyl diphosphate + 2 oxidized ferredoxin [iron-sulfur] cluster + H2O = (E)-4-hydroxy-3-methylbut-2-en-1-yl diphosphate + 2 reduced ferredoxin [iron-sulfur] cluster + 2 H+
   enzyme: 4-hydroxy-3-methylbut-2-en-1-yl diphosphate reductase (EC 1.17.7.4) [Escherichia coli K-12 ispH; Arabidopsis thaliana ISPH; Bacillus subtilis subsp. subtilis str. 168 ispH]
   note: natural substrates, generic, protein
   ids: KEGG R05884; MetaCyc ISPH2-RXN; BRENDA BR47611
10. dimethylallyl diphosphate + 2 oxidized ferredoxin [iron-sulfur] cluster + H2O = (E)-4-hydroxy-3-methylbut-2-en-1-yl diphosphate + 2 reduced ferredoxin [iron-sulfur] cluster + 2 H+
   enzyme: 4-hydroxy-3-methylbut-2-en-1-yl diphosphate reductase (EC 1.17.7.4) [Escherichia coli K-12 ispH; Arabidopsis thaliana ISPH; Bacillus subtilis subsp. subtilis str. 168 ispH]
   note: natural substrates, generic, protein
   ids: KEGG R08210; MetaCyc RXN0-884; BRENDA BR49868
11. (E)-4-hydroxy-3-methylbut-2-en-1-yl diphosphate + H2O + oxidized ferredoxin = 2-C-methyl-D-erythritol 2,4-cyclodiphosphate + reduced ferredoxin + 2 H+
   enzyme: (E)-4-hydroxy-3-methylbut-2-enyl-diphosphate synthase (ferredoxin) (EC 1.17.7.1) [Arabidopsis thaliana ISPG]
   note: natural substrates, generic, protein
   ids: KEGG R08689; MetaCyc RXN0-882; BRENDA BR47612
12. phytyl diphosphate + 3 NADP+ = geranylgeranyl diphosphate + 3 NADPH + 3 H+
   enzyme: geranylgeranyl diphosphate reductase (EC 1.3.1.83) [Arabidopsis thaliana CHLP]
   note: three-step reaction   see R08754+R08755+R08756; natural substrates
   ids: KEGG R02063; MetaCyc RXN-10625; BRENDA BR49043
13. S-adenosyl-L-methionine + protein C-terminal S-farnesyl-L-cysteine = S-adenosyl-L-homocysteine + protein C-terminal S-farnesyl-L-cysteine methyl ester
   enzyme: protein-S-isoprenylcysteine O-methyltransferase (EC 2.1.1.100) [Homo sapiens ICMT; Mus musculus Icmt; Saccharomyces cerevisiae S288C STE14; Arabidopsis thaliana ICMTA, ICMTB]
   note: natural substrates, protein
   ids: KEGG R04496; BRENDA BR43859
14. (2E,6E)-farnesyl diphosphate + n isopentenyl diphosphate = n diphosphate + di-trans,poly-cis-polyprenyl diphosphate
   enzyme: ditrans,polycis-polyprenyl diphosphate synthase [(2E,6E)-farnesyl diphosphate specific] (EC 2.5.1.87) [Homo sapiens DHDDS, NUS1; Mus musculus Dhdds, Nus1; Saccharomyces cerevisiae S288C RER2, SRT1, NUS1; Arabidopsis thaliana DPS]; trans,polycis-polyprenyl diphosphate synthase [(2Z,6E)-farnesyl diphosphate specific] (EC 2.5.1.88)
   note: multistep-reaction (n = 10-55); natural substrates, generic, polymer
   ids: KEGG R05556; BRENDA BS406958,BS407552,BS436200
15. n Isopentenyl diphosphate <=> cis-1,4-Polyisoprene + n Diphosphate
   enzyme: rubber cis-polyprenylcistransferase (EC 2.5.1.20)
   note: see R08400; natural substrates
   ids: KEGG R03917
16. ATP + 4-(cytidine 5'-diphospho)-2-C-methyl-D-erythritol = ADP + 2-phospho-4-(cytidine 5'-diphospho)-2-C-methyl-D-erythritol
   enzyme: 4-(cytidine 5'-diphospho)-2-C-methyl-D-erythritol kinase (EC 2.7.1.148) [Escherichia coli K-12 ispE; Arabidopsis thaliana ISPE; Bacillus subtilis subsp. subtilis str. 168 ispE]
   note: natural substrates
   ids: KEGG R05634; MetaCyc 2.7.1.148-RXN; BRENDA BR33803
17. ATP + (R)-5-phosphomevalonate = ADP + (R)-5-diphosphomevalonate
   enzyme: phosphomevalonate kinase (EC 2.7.4.2) [Homo sapiens PMVK; Mus musculus Pmvk; Saccharomyces cerevisiae S288C ERG8; Arabidopsis thaliana PMK]
   note: natural substrates
   ids: KEGG R03245; MetaCyc PHOSPHOMEVALONATE-KINASE-RXN; SABIO-RK 3066; BRENDA BR48074
18. geranylgeranyl diphosphate + 2 isopentenyl diphosphate = 2 diphosphate + all-trans-hexaprenyl diphosphate
   enzyme: hexaprenyl diphosphate synthase [geranylgeranyl-diphosphate specific] (EC 2.5.1.82); trifunctional (all-E)-isoprenyl diphospate synthase (EC 2.5.1.B41)
   note: 2-step reaction   see R07475+R05613; natural substrates
   ids: KEGG R09246; MetaCyc RXN-11485; BRENDA BR49312
19. geranylgeranyl diphosphate + 5 isopentenyl diphosphate = 5 diphosphate + all-trans-nonaprenyl diphosphate
   enzyme: all-trans-nonaprenyl diphosphate synthase [geranyl-diphosphate specific] (EC 2.5.1.84); all-trans-nonaprenyl diphosphate synthase [geranylgeranyl-diphosphate specific] (EC 2.5.1.85) [Arabidopsis thaliana SPS1, SPS2, SPS3]; (2E,6E)-farnesyl-diphosphate all-trans-nonaprenyl diphosphate synthase (EC 2.5.1.B14)
   note: 5-step reaction   see R07475+R05613+R05612+R05611+R07267; natural substrates
   ids: KEGG R09251; MetaCyc RXN-11486; BRENDA BR49315
20. 2-phospho-4-(cytidine 5'-diphospho)-2-C-methyl-D-erythritol = 2-C-methyl-D-erythritol 2,4-cyclodiphosphate + CMP
   enzyme: 2-C-methyl-D-erythritol 2,4-cyclodiphosphate synthase (EC 4.6.1.12) [Escherichia coli K-12 ispF; Arabidopsis thaliana ISPF; Bacillus subtilis subsp. subtilis str. 168 ispF]
   note: natural substrates
   ids: KEGG R05637; MetaCyc RXN0-302; SABIO-RK 5235; BRENDA BR26153
21. ATP + (R)-5-diphosphomevalonate = ADP + phosphate + isopentenyl diphosphate + CO2
   enzyme: diphosphomevalonate decarboxylase (EC 4.1.1.33) [Homo sapiens MVD; Mus musculus Mvd; Saccharomyces cerevisiae S288C MVD1; Arabidopsis thaliana MVD1, MVD2]
   note: possibly intermediate ((R)-5-diphospho-3-phosphomevalonate); natural substrates
   ids: KEGG R01121; MetaCyc DIPHOSPHOMEVALONTE-DECARBOXYLASE-RXN; SABIO-RK 1380; BRENDA BR292
22. Isopentenyl diphosphate = dimethylallyl diphosphate
   enzyme: isopentenyl-diphosphate DELTA-isomerase (EC 5.3.3.2) [Homo sapiens IDI1, IDI2; Mus musculus Idi1, Idi2; Saccharomyces cerevisiae S288C IDI1; Escherichia coli K-12 idi; Arabidopsis thaliana IPP1, IPP2; Bacillus subtilis subsp. subtilis str. 168 fni]
   note: natural substrates
   ids: KEGG R01123; MetaCyc IPPISOM-RXN; SABIO-RK 1382; BRENDA BR247
23. (2E,6E)-farnesyl diphosphate + 8 isopentenyl diphosphate = 8 diphosphate + ditrans,octacis-undecaprenyl diphosphate
   enzyme: ditrans,polycis-undecaprenyl-diphosphate synthase [(2E,6E)-farnesyl-diphosphate specific] (EC 2.5.1.31) [Escherichia coli K-12 ispU];  (EC 2.5.1.M1)
   note: 8-step reaction   see R05555+R08748+R08749+R08750+R08751+R08752+R08753+R07269; natural substrates
   ids: KEGG R06447; MetaCyc RXN-8999,RXN-9138; SABIO-RK 12133; BRENDA BR47468
24. (2E,6E)-farnesyl diphosphate + 4 isopentenyl diphosphate = 4 diphosphate + all-trans-heptaprenyl diphosphate
   enzyme: heptaprenyl diphosphate synthase (EC 2.5.1.30) [Bacillus subtilis subsp. subtilis str. 168 hepS, hepT]; trifunctional (all-E)-isoprenyl diphospate synthase (EC 2.5.1.B41)
   note: 4-step reaction   see R02061+R07475+R05613+R05612; natural substrates
   ids: KEGG R09247; MetaCyc TRANS-HEXAPRENYLTRANSTRANSFERASE-RXN; SABIO-RK 13830; BRENDA BR47476
25. geranyl diphosphate + isopentenyl diphosphate = diphosphate + (2E,6E)-farnesyl diphosphate
   enzyme: dimethylallyltranstransferase (EC 2.5.1.1) [Homo sapiens FDPS, GGPS1; Mus musculus Fdps, Ggps1; Saccharomyces cerevisiae S288C ERG20, BTS1; Arabidopsis thaliana FPS1, FPS2, GGPPS1, GGPPS2, GGPP3, GGPP4, GGPP6, At2g18620, At3g14510, GGPPS9, At3g20160, At3g29430]; (2E,6E)-farnesyl diphosphate synthase (EC 2.5.1.10) [Homo sapiens FDPS, GGPS1; Mus musculus Fdps, Ggps1; Saccharomyces cerevisiae S288C ERG20, BTS1; Escherichia coli K-12 ispA; Arabidopsis thaliana FPS1, FPS2, GGPPS1, GGPPS2, GGPP3, GGPP4, GGPP6, At2g18620, At3g14510, GGPPS9, At3g20160, At3g29430; Bacillus subtilis subsp. subtilis str. 168 ispA]; geranylgeranyl diphosphate synthase (EC 2.5.1.29) [Homo sapiens GGPS1; Mus musculus Ggps1; Saccharomyces cerevisiae S288C BTS1; Arabidopsis thaliana GGPPS1, GGPPS2, GGPP3, GGPP4, GGPP6, At2g18620, At3g14510, GGPPS9, At3g20160, At3g29430, At3g32040, SPS1]
   note: natural substrates
   ids: KEGG R02003; MetaCyc FPPSYN-RXN; SABIO-RK 2041; BRENDA BR47562
26. dimethylallyl diphosphate + isopentenyl diphosphate = diphosphate + geranyl diphosphate
   enzyme: dimethylallyltranstransferase (EC 2.5.1.1) [Homo sapiens FDPS, GGPS1; Mus musculus Fdps, Ggps1; Saccharomyces cerevisiae S288C ERG20, BTS1; Arabidopsis thaliana FPS1, FPS2, GGPPS1, GGPPS2, GGPP3, GGPP4, GGPP6, At2g18620, At3g14510, GGPPS9, At3g20160, At3g29430]; (2E,6E)-farnesyl diphosphate synthase (EC 2.5.1.10) [Homo sapiens FDPS, GGPS1; Mus musculus Fdps, Ggps1; Saccharomyces cerevisiae S288C ERG20, BTS1; Escherichia coli K-12 ispA; Arabidopsis thaliana FPS1, FPS2, GGPPS1, GGPPS2, GGPP3, GGPP4, GGPP6, At2g18620, At3g14510, GGPPS9, At3g20160, At3g29430; Bacillus subtilis subsp. subtilis str. 168 ispA]; geranylgeranyl diphosphate synthase (EC 2.5.1.29) [Homo sapiens GGPS1; Mus musculus Ggps1; Saccharomyces cerevisiae S288C BTS1; Arabidopsis thaliana GGPPS1, GGPPS2, GGPP3, GGPP4, GGPP6, At2g18620, At3g14510, GGPPS9, At3g20160, At3g29430, At3g32040, SPS1]; chrysanthemyl diphosphate synthase (EC 2.5.1.67); lavandulyl diphosphate synthase (EC 2.5.1.69)
   note: natural substrates
   ids: KEGG R01658; MetaCyc GPPSYN-RXN; SABIO-RK 1793; BRENDA BR47563
27. (2E,6E)-farnesyl diphosphate + isopentenyl diphosphate = diphosphate + geranylgeranyl diphosphate
   enzyme:  (EC 2.5.1); geranylgeranyl diphosphate synthase (EC 2.5.1.29) [Homo sapiens GGPS1; Mus musculus Ggps1; Saccharomyces cerevisiae S288C BTS1; Arabidopsis thaliana GGPPS1, GGPPS2, GGPP3, GGPP4, GGPP6, At2g18620, At3g14510, GGPPS9, At3g20160, At3g29430, At3g32040, SPS1]
   note: natural substrates
   ids: KEGG R02061,R05555; MetaCyc FARNESYLTRANSTRANSFERASE-RXN,RXN0-5180; SABIO-RK 2078; BRENDA BR47565
28. geranyl diphosphate + isopentenyl diphosphate = diphosphate + (2Z,6E)-farnesyl diphosphate
   enzyme: (2Z,6E)-farnesyl diphosphate synthase (EC 2.5.1.68)
   note: natural substrates
   ids: KEGG R08528; MetaCyc 2.5.1.68-RXN; BRENDA BR48805
29. (2E,6E)-farnesyl diphosphate + 3 isopentenyl diphosphate = 3 diphosphate + all-trans-hexaprenyl diphosphate
   enzyme: hexaprenyl diphosphate synthase [geranylgeranyl-diphosphate specific] (EC 2.5.1.82); hexaprenyl diphosphate synthase [(2E,6E)-farnesyl-diphosphate specific] (EC 2.5.1.83)
   note: 3-step reaction   see R02061+R07475+R05613; natural substrates
   ids: KEGG R09245; MetaCyc TRANS-PENTAPRENYLTRANSFERASE-RXN; BRENDA BR49313
30. geranyl diphosphate + 7 isopentenyl diphosphate = 7 diphosphate + all-trans-nonaprenyl diphosphate
   enzyme: all-trans-nonaprenyl diphosphate synthase [geranyl-diphosphate specific] (EC 2.5.1.84); (2E,6E)-farnesyl-diphosphate all-trans-nonaprenyl diphosphate synthase (EC 2.5.1.B14)
   note: 7-step reaction   see R02003+R02061+R07475+R05613+R05612+R05611+R07267; natural substrates
   ids: KEGG R09250; MetaCyc TRANS-OCTAPRENYLTRANSTRANSFERASE-RXN; BRENDA BR49314
31. (2Z,6E)-farnesyl diphosphate + 7 isopentenyl diphosphate = 7 diphosphate + trans,octacis-decaprenyl diphosphate
   enzyme: trans,polycis-decaprenyl diphosphate synthase (EC 2.5.1.86)
   note: 7-step reaction; natural substrates
   ids: KEGG R09244; MetaCyc RXN-11023; BRENDA BR49317
32. (2E,6E)-farnesyl diphosphate + 7 isopentenyl diphosphate = 7 diphosphate + all-trans-decaprenyl diphosphate
   enzyme: ditrans,polycis-polyprenyl diphosphate synthase [(2E,6E)-farnesyl diphosphate specific] (EC 2.5.1.87) [Homo sapiens DHDDS, NUS1; Mus musculus Dhdds, Nus1; Saccharomyces cerevisiae S288C RER2, SRT1, NUS1; Arabidopsis thaliana DPS]; all-trans-decaprenyl-diphosphate synthase (EC 2.5.1.91) [Homo sapiens PDSS2, PDSS1; Mus musculus Pdss2, Pdss1]
   note: 7-step reaction   see R02061+R07475+R05613+R05612+R05611+R07267+R08747; natural substrates
   ids: KEGG R09249; MetaCyc RXN-21509,RXN-9106; BRENDA BR49323
33. (2E,6E)-farnesyl diphosphate + 5 isopentenyl diphosphate = 5 diphosphate + all-trans-octaprenyl diphosphate
   enzyme: all-trans-octaprenyl-diphosphate synthase (EC 2.5.1.90) [Escherichia coli K-12 ispB]
   note: 5-step reaction   see R02061+R07475+R05613+R05612+R05611; natural substrates
   ids: KEGG R09248; MetaCyc RXN-8992; SABIO-RK 15823; BRENDA BR49324
34. dimethylallyl diphosphate = isoprene + diphosphate
   enzyme: isoprene synthase (EC 4.2.3.27)
   note: natural substrates
   ids: KEGG R08199; MetaCyc 4.2.3.27-RXN; SABIO-RK 15631; BRENDA BR48809
35. (2E,6E)-farnesyl diphosphate + H2O = (2E,6E)-farnesol + diphosphate
   enzyme: farnesyl diphosphatase (EC 3.1.7.6) [Saccharomyces cerevisiae S288C PHO8; Bacillus subtilis subsp. subtilis str. 168 yisP]
   note: natural substrates
   ids: KEGG R08697; MetaCyc RXN-8617; BRENDA BR49326
36. (2E,6E)-farnesol + NADP+ = (2E,6E)-farnesal + NADPH + H+
   enzyme: aldose reductase (EC 1.1.1.21) [Homo sapiens AKR1B1; Mus musculus Akr1b7, Akr1b8, Akr1b1; Saccharomyces cerevisiae S288C GRE3]; farnesol dehydrogenase (NADP+) (EC 1.1.1.216) [Homo sapiens AKR1B15]
   note: natural substrates
   ids: KEGG R03264; MetaCyc FARNESOL-DEHYDROGENASE-RXN; BRENDA BR33672
Gene names in square brackets are Swiss-Prot proteins with that EC number.